A KEGG ortholog group

Functional classification
KEGG Orthology (KO) > Not Included in Pathway or Brite > Unclassified: metabolism > Enzymes with EC numbers

Name of this ortholog: lipase
KEGG ortholog K19311
Symbol: lipV
EC: 3.1.1.-

Genes in model organisms
Mycobacterium tuberculosis H37Rv: lipV

Cross-references
COG: COG0596

References
Singh G et al. Characterization of an acid inducible lipase Rv3203 from Mycobacterium tuberculosis H37Rv. Mol Biol Rep 41:285-96 (2014) PMID:24234750
